4-amino-4-deoxy-alpha-L-arabinose undecaprenyl phosphate biosynthesis in Escherichia coli O1:K1 / APEC

Class: Glycolipid biosynthesis

Sub-pathway: 4-amino-4-deoxy-alpha-L-arabinose undecaprenyl phosphate from UDP-4-deoxy-4-formamido-beta-L-arabinose and undecaprenyl phosphate
Step 1 of 2: Undecaprenyl-phosphate 4-deoxy-4-formamido-L-arabinose transferase, gene arnC (Ecok1_21520), UniProt A1ADA6, EC 2.4.2.53
  UDP-4-deoxy-4-formamido-beta-L-arabinose + di-trans,octa-cis-undecaprenyl phosphate = 4-deoxy-4-formamido-alpha-L-arabinopyranosyl di-trans,octa-cis-undecaprenyl phosphate + UDP [RHEA:27722]
  Location: Cell inner membrane; Multi-pass membrane protein
  Function: Catalyzes the transfer of 4-deoxy-4-formamido-L-arabinose from UDP to undecaprenyl phosphate. The modified arabinose is attached to lipid A and is required for resistance to polymyxin and cationic antimicrobial peptides.
  Evidence for the pathway: by sequence model
Step 2 of 2: Probable 4-deoxy-4-formamido-L-arabinose-phosphoundecaprenol deformylase ArnD, gene arnD (Ecok1_21540), UniProt A1ADA8, EC 3.5.1.n3
  4-deoxy-4-formamido-alpha-L-arabinopyranosyl di-trans,octa-cis-undecaprenyl phosphate + H2O = 4-amino-4-deoxy-alpha-L-arabinopyranosyl di-trans,octa-cis-undecaprenyl phosphate + formate [RHEA:27734]
  Function: Catalyzes the deformylation of 4-deoxy-4-formamido-L-arabinose-phosphoundecaprenol to 4-amino-4-deoxy-L-arabinose-phosphoundecaprenol. The modified arabinose is attached to lipid A and is required for resistance to polymyxin and cationic antimicrobial peptides.
  Evidence for the pathway: by sequence model
